Candidate Homo sapiens genes, from OCR of the figure and alias matching: GRB2, DPP4, GIP

Caption: Shown are the effects of Insulin, TZDs, Metformin, and Vildagliptin on endothelial insulin signaling and downstream vasorelaxation, vasoconstriction, and glucose uptake. Question marks represent places in which mechanisms are unknown throughout the available literature. Illustrated here is the PI3K signaling pathway downstream of insulin receptor activation resulting in NO production and vasodilation. Shown in tandem is the metabolic and mitogenic pathway of insulin receptor activation which controls the secretion of endothelin-1 and leads to vasoconstriction. Also displayed are the molecular targets of metformin acting as an activator of AKT downstream of PI3K as well as stimulating AMPK. TZDs are shown here also stimulating both PI3K as well as PPARγ which in conjunction increase glucose uptake and NO production. Vildagliptin is presented as a DPP-4 inhibitor with downstream effects on eNOS, subsequently increasing NO levels which result in vasorelaxation.
Paper: Cellular and Functional Effects of Insulin Based Therapies and Exercise on Endothelium. Melissa A. Luse, et al. Curr Pharm Des. ;26(30):3760-3767. PMC8011202, Fig. (1)
Pathway figure: Insulin and pharmacological agents on endothelial insulin signaling
